Reaction: (S)-N-acetylphenylethylamine:H2O hydrolase
KEGG reaction R07301

Equation:
N-(2-Phenylethyl)-acetamide + H2O <=> Phenethylamine + Acetate

Compounds:
H2O (C00001, H2O)
Acetate (C00033, C2H4O2)
Phenethylamine (C05332, C8H11N)
N-(2-Phenylethyl)-acetamide (C06746, C10H13NO)

Substrate-product pairs:
Phenethylamine / N-(2-Phenylethyl)-acetamide (RC00096)
Acetate / N-(2-Phenylethyl)-acetamide (RC00300)

Enzymes:
(S)-N-acetyl-1-phenylethylamine hydrolase (EC 3.5.1.85)

Cross-references:
RHEA: 23955
